Phospholipid metabolism in Rhodopseudomonas palustris (strain ATCC BAA-98 / CGA009)

Class: Lipid metabolism

Member: Phosphate acyltransferase, gene plsX (RPA2740), UniProt Q6N678, EC 2.3.1.274
  a fatty acyl-[ACP] + phosphate = an acyl phosphate + holo-[ACP] [RHEA:42292]
  Location: Cytoplasm
  Function: Catalyzes the reversible formation of acyl-phosphate (acyl-PO(4)) from acyl-[acyl-carrier-protein] (acyl-ACP). This enzyme utilizes acyl-ACP as fatty acyl donor, but not acyl-CoA.
  Evidence for the pathway: by sequence model
Member: Glycerol-3-phosphate acyltransferase, gene plsY (RPA3119), UniProt P60929, EC 2.3.1.275
  an acyl phosphate + sn-glycerol 3-phosphate = a 1-acyl-sn-glycero-3-phosphate + phosphate [RHEA:34075]
  Location: Cell inner membrane; Multi-pass membrane protein
  Function: Catalyzes the transfer of an acyl group from acyl-phosphate (acyl-PO(4)) to glycerol-3-phosphate (G3P) to form lysophosphatidic acid (LPA). This enzyme utilizes acyl-phosphate as fatty acyl donor, but not acyl-CoA or acyl-ACP.
  Evidence for the pathway: by sequence model
